KAT6A (lysine acetyltransferase 6A)
Homo sapiens, CollecTRI

Content: signed transcription factor to target gene interactions collected from curated and text-mined resources

Activated targets (6):
- RUNX1 (RUNX family transcription factor 1): GEREDB; PMID 16702405
- RUNX2 (RUNX family transcription factor 2): GOA; PMID 11965546
- GSTP1 (glutathione S-transferase pi 1): GEREDB; PMID 17083329
- CXCL8 (C-X-C motif chemokine ligand 8): ExTRI, GEREDB; PMID 17920756
- CCL3 (C-C motif chemokine ligand 3): ExTRI, GEREDB, SIGNOR; PMID 12771199
- HOXA9 (homeobox A9): ExTRI, TRRUST; PMID 22713874, 23994619

Targets with no sign in the literature, counted as activated by default (6):
- BRPF1 (bromodomain and PHD finger containing 1): ExTRI; PMID 24258712
- CD34 (CD34 molecule): ExTRI; PMID 20581860
- CREBBP (CREB binding lysine acetyltransferase): ExTRI; PMID 17920756
- KMT2A (lysine methyltransferase 2A): ExTRI; PMID 20581860
- RARB (retinoic acid receptor beta): ExTRI; PMID 16613851
- SMARCA2 (SWI/SNF related BAF chromatin remodeling complex subunit ATPase 2): ExTRI; PMID 23524580
